Curated chemical-gene interactions, Comparative Toxicogenomics Database
Organism: Homo sapiens

Effects on cell and tissue processes:
- [Malathion results in increased coenzyme A biosynthetic process] which results in increased chemical synthesis of the compound, in Hep G2 Cells (PMID 30673264)
- [sodium arsenite affects coenzyme A metabolic process] which results in increased abundance of the compound, in Hep G2 Cells (PMID 38734222)

Compound: Coenzyme A (MeSH D003065)
